pyridine
Oryctolagus cuniculus, Comparative Toxicogenomics Database, MeSH C023666

Pyridine results in increased expression of protein:
- CYP2E1 (PMID 8246169)
